3-oxo-(7Z)-hexadecenoyl-CoA (cpd32368) in ModelSEED biochemistry

formula C37H58N7O18P3S, charge -4, mass 1013.883; SMILES CCCCCCCC/C=C\CCCC(=O)CC(=O)SCCNC(=O)CCNC(=O)[C@H](O)C(C)(C)COP(=O)([O-])OP(=O)([O-])OC[C@H]1O[C@@H](n2cnc3c(N)ncnc32)[C@H](O)[C@@H]1OP(=O)([O-])[O-]; InChIKey BUCIFQOXNYHEOO-YDGGZUKGSA-J

Synonyms: (7Z)-3-ketohexadecenoyl-CoA(4-); (7Z)-3-ketohexadecenoyl-coenzyme A(4-); (7Z)-3-oxohexadecenoyl-coenzyme A(4-); 3-oxo-(7Z-hexadecenoyl)-CoA; 3-oxo-16:1-delta7-CoA; 3-oxo-7-cis-hexadecenoyl-CoA

MetaCyc CPD-19167; ChEBI 87719

Formed in:
- Acetyl-CoA + (5Z)-tetradec-5-enoyl-CoA <=> CoA + 3-oxo-(7Z)-hexadecenoyl-CoA (rxn45305)
Consumed in:
- NADH + H+ + 3-oxo-(7Z)-hexadecenoyl-CoA <=> NAD + (S)-3-hydroxy-(7Z)-hexadecenoyl-CoA (rxn47011)